EC 3.2.2.23: DNA-formamidopyrimidine glycosylase (BRENDA) (part 1 of 5)
Reaction: hydrolysis of DNA containing ring-opened 7-methylguanine residues, releasing 2,6-diamino-4-hydroxy-5-(N-methyl)formamidopyrimidine
Class: Hydrolases > Glycosylases > Hydrolysing N-glycosyl compounds
Synonyms: 2,6-diamino-4-hydroxy-5(N-methyl)formamidopyrimidine-DNA glycosylase, 2,6-diamino-4-hydroxy-5N-formamidopyrimidine-DNA glycosylase, 2,6-diamino-4-hydroxy-5N-methyl-formamidopyrimidine-DNA glycosylase, 8-hydroxyguanine endonuclease, 8-oxoguanine DNA glycosylase, 8-oxoguanine-DNA glycosylase, deoxyribonucleate glycosidase, DNA glycohydrolase (releasing 2,6-diamino-4-hydroxy-5-(N-methyl)-formamidopyrimidine), DNA glycosylase, endonuclease VIII-like DNA glycosylase, Fapy DNA glycosylase, Fapy-DNA glycosylase, formamidopyrimidineDNA glycosylase, formamidopyrimidine DNA glycosylase, formamidopyrimidine glycosylase, formamidopyrimidine-DNA glycosyl hydrolase, formamidopyrimidine-DNA glycosylase, formamidopyrimidine-N-glycosylase, FPG, Fpg protein, FPG-1, FPG-2, Fpg-L, glycosidase, deoxyribonucleate formamidopyrimidine, More, Mtb-Fpg1, MutM, NEH1, NEH2, Nei, NEIL1, NEIL3, OGG1

Protein:
- Escherichia coli, Escherichia coli HB1100, Escherichia coli JM109, Lactococcus lactis, Deinococcus radiodurans, Homo sapiens, Geobacillus stearothermophilus, Mycolicibacterium smegmatis, Mus musculus, Escherichia coli SR108 [Boiteux 1987, Tchou 1995, Tchou 1994, Tchou 1991, Bailly 1989, Chetsanga 1981, Hatahet 1994, Serre 2002, Gilboa 2002, Buchko 2000, Sidorkina 2001, Rabow 2001, D'Ham 1999, Sentuerker 1999, Fedorova 2002, Asagoshi 2000, Sidorkina 2000, Wozniak 2004, Buchko 2005, Zaika 2004, Koval 2004, Reddy 2004, Amara 2004, Krishnamurthy 2007, Jain 2007]
- further papers [Ropolo 2007, Ropolo 2006, Song 2007, Dusinska 2006, Shu 2006, Lacoste 2007, Sliwinski 2007, Minetti 2008, Grin 2009, Kuznetsov 2009, Foresta 2010, Muftuoglu 2009, Liu 2010, Jaruga 2010, Schalow 2011, Le Bihan 2011, Dunn 2011, Reddy 2011, Rana 2013, Kain 2012, Kuznetsov 2012, Foresta 2014, Ondovcik 2013, Kiruba 2016]
- C57/BL6 mice; Mus musculus, Mus musculus C57BL/6 [Chan 2009]
- children with Down's syndrome; Homo sapiens [Morawiec 2008]
- containing pFPG220; Escherichia coli, Escherichia coli BH20 [Kuznetsov 1998, Sidorkina 1998]
- exposed to thinner fumes; Rattus norvegicus [Martinez-Alfaro 2006]
- expressed in Escherichia coli; Arabidopsis thaliana [Murphy 2005]
- expression in CHO cell; Escherichia coli [Paul 2006]
- gene fpg; Candida albicans, Escherichia coli [Kathe 2009, Koval 2010]
- harboring PET13a-fpg plasmid; Escherichia coli, Escherichia coli B834 (DE3) [Minetti 2003]
- hosting pFPG60 plasmid; Escherichia coli [O'Connor 1989]
- isoform Fpg; Escherichia coli [Hamm 2007, Rogacheva 2006, Smith 2006]
- isoform Ogg1; Homo sapiens [Rogacheva 2006, Smith 2006]
- isoform Ogg1, patients with gastric cancer; Homo sapiens [Poplawski 2006]
- isoform hOGG1; Homo sapiens [Hamm 2007]
- white-collar active smokers and passive smokers at workplace; Homo sapiens [Fracasso 2006]
- FPG1 (O80358); Arabidopsis thaliana [Duclos 2012]
- FPG1 (O80358) (FPG1 (O80358): AtFPG-1, enzyme exists in 2 splicing variants: AtFPG-1 and -2; FPG1 (O80358): AtFPG-2, enzyme exists in 2 splicing variants: AtFPG-1 and -2); Arabidopsis thaliana [Gao 2001]
- FPG1 (O80358) (isozymes FPG-1 and FPG-2, genes fpg-1 and fpg-2); Arabidopsis thaliana [Murphy 2010]
- fpg1 (P9WNC3) (fpg1 (P9WNC3): gene Rv2924c); Mycobacterium tuberculosis, Mycobacterium tuberculosis H37Rv [Olsen 2009]
- mutM (D9QB78); Corynebacterium pseudotuberculosis, Corynebacterium pseudotuberculosis 231 [Arantes 2016]
- mutM (O50606); Thermus thermophilus, Thermus thermophilus DSM 579 [Prakash 2012]
- mutM (P05523); Escherichia coli [Perlow-Poehnelt 2004, Harbut 2006, Kuznetsov 2007, Prakash 2012, Le Meur 2015, Endutkin 2018, Li 2016]
- mutM (P42371); Lactococcus lactis [Prakash 2012, Popov 2017]
- mutM (P42371) (subspecies cremoris ML3); Lactococcus lactis [Duwat 1995]
- mutM (P84131); Geobacillus stearothermophilus [Song 2006, Prakash 2012, Sowlati-Hashjin 2018, Li 2016]
- mutM (Q88AH6) (gene fpg); Arabidopsis thaliana [Kathe 2009]
- nei (P50465) (strain 5H11S); Escherichia coli [Rabow 1997]
- NEIL1 (Q96FI4) (cf. EC 4.2.99.18); Homo sapiens [Minko 2019]
- NEIL2 (Q969S2), NEIL1 (Q96FI4) (NEIL2 (Q969S2): human nei homolog NEH2; NEIL1 (Q96FI4): human nei homolog NEH1); Homo sapiens [Hazra 2002]
- Neil3 (Q8K203) (cf. EC 4.2.99.18); Mus musculus [Minko 2019]
- OGG1 (O15527); Homo sapiens [Sidorenko 2009]

Reaction and mechanism:
- DNA containing ring-opened N7-methylguanine + H2O = deguanylated DNA + 2,6-diamino-4-hydroxy-5-(N-methyl)formamidopyrimidine (catalytic mechanism); Escherichia coli [Tchou 1995, Tchou 1994, Gilboa 2002, Fedorova 2002, Sidorkina 2000]
- DNA containing ring-opened N7-methylguanine + H2O = deguanylated DNA + 2,6-diamino-4-hydroxy-5-(N-methyl)formamidopyrimidine (chemical reaction mechanism, overview. For the catalysis to occur, the damaged base must be extruded from the DNA helix and placed in the active site of enzyme, this is achieved in Fpg by kinking DNA at the lesion point. The reaction mechanism involves coupled conformational changes in the enzyme and DNA, which proceed sequentially and assemble the catalytic groups in the active site); Escherichia coli [Koval 2010]
- DNA containing ring-opened N7-methylguanine + H2O = deguanylated DNA + 2,6-diamino-4-hydroxy-5-(N-methyl)formamidopyrimidine (formation of the transition state complex from the reactants exhibits an overall free energy of 9.6 kcal/mol); Escherichia coli [Minetti 2008]
- DNA containing ring-opened N7-methylguanine + H2O = deguanylated DNA + 2,6-diamino-4-hydroxy-5-(N-methyl)formamidopyrimidine (kinetic mechanism); Escherichia coli [Fedorova 2002]
- DNA containing ring-opened N7-methylguanine + H2O = deguanylated DNA + 2,6-diamino-4-hydroxy-5-(N-methyl)formamidopyrimidine (mechanism); Escherichia coli [Hatahet 1994, D'Ham 1999, Sidorkina 1998, Minetti 2003]
- DNA containing ring-opened N7-methylguanine + H2O = deguanylated DNA + 2,6-diamino-4-hydroxy-5-(N-methyl)formamidopyrimidine (reaction mechanism); Escherichia coli [Asagoshi 2000]
- DNA containing ring-opened N7-methylguanine + H2O = deguanylated DNA + 2,6-diamino-4-hydroxy-5-(N-methyl)formamidopyrimidine (several fast sequential conformational changes occur in enzyme after binding to its substrate, converting the protein into a catalytically active conformation); Escherichia coli [Koval 2004]
- DNA containing ring-opened N7-methylguanine + H2O = deguanylated DNA + 2,6-diamino-4-hydroxy-5-(N-methyl)formamidopyrimidine (the damaged base is first destabilized by the enzyme binding and then everted from DNA, followed by insertion of several amino acid residues into DNA and isomerization of the enzyme into a pre-excision complex); Escherichia coli [Kuznetsov 2007]

Natural substrates and products:
- 8-oxo-7,8-dihydroguanine, i.e. 8-oxoGua, and 2,6-diamino-4-hydroxy-5-formamidopyrimidine, i.e. FapyGua, are premutagenic DNA lesions that appear in DNA damaged by reactive oxygen species of endogenous and environmental origin, and are excised from DNA by the enzyme. The fidelity of the 8-oxoGua repair system depends on discrimination between 8-oxoGua:Cyt and 8-oxoGua:Ade pairs by OGG1; Homo sapiens [Sidorenko 2009]
- FPG excises oxidatively damaged purines in the base excision repair pathway, overview; Escherichia coli [Koval 2010]
- MmuNeil3 is a bifunctional DNA glycosylase that recognizes spiroiminodihydantoin and guanidinohydantoin, as well as 2,6-diamino-4-hydroxy-5-formamidopyrimidine, and 4,6-diamino-5-formamidopyrimidine, in double-stranded substrates. Neil3 greatly reduces both the spontaneous mutation frequency and the level of 2,6-diamino-4-hydroxy-5-formamidopyrimidine in the DNA. Substrate specificity of MmuNeil3 in vivo, overview; Mus musculus [Liu 2010]
- NEIL1 is active on DNA lesions in ssDNA, particularly in the context of a single-stranded bubble in a duplex sequence; Mus musculus, Homo sapiens [Muftuoglu 2009]
- base excision repair initiated by the enzyme is less effective in the first two days of growth and more effective later in stationary phase; Escherichia coli [Shu 2006]
- defective repair of 5-hydroxy-2-deoxycytidine in Cockayne syndrome cells is complementated by Escherichia coli formamidopyrimidine DNA glycosylase and endonuclease III; Escherichia coli [Foresta 2010]
- enzyme mediates repair of lesions containing hydantoins in vivo; Escherichia coli [Krishnamurthy 2007]
- formamidopyrimidine-DNA N-glycosylase operates in the base excision repair pathway in bacteria by removing oxidized guanine bases from DNA and can also cleave the nascent or preformed abasic DNA by beta,delta-elimination. The cleaved product formation is initially reversible; Escherichia coli [Kuznetsov 2009]
- 2,6-diamino-4-hydroxy-5-formamidopyrimidine-DNA + H2O -> 2,6-diamino-4-hydroxy-5-formamidopyrimidine + DNA; Mus musculus, Mus musculus C57BL/6 [Chan 2009]
- 2,6-diamino-4-hydroxy-5-formamidopyrimidine:Cyt oligodeoxynucleotide + H2O -> 2,6-diamino-4-hydroxy-5-formamidopyrimidine + Cyt oligodeoxynucleotide; Escherichia coli [Foresta 2010]
- 2,6-diamino-4-hydroxy-5-formamidopyrimidine:Cyt-DNA + H2O -> 2,6-diamino-4-hydroxy-5-formamidopyrimidine + Cyt-DNA; Homo sapiens [Sidorenko 2009]
- 5,6-dihydrouracil-DNA + H2O -> 5,6-dihydrouracil + DNA (DHU is excised from DNA by a number of DNA glycosylases including Fpg and Nei); Homo sapiens [Grin 2009]
- 8-oxo-7,8-dihydroguanine:Cyt oligodeoxynucleotide + H2O -> 8-oxo-7,8-dihydroguanine + Cyt oligodeoxynucleotide; Escherichia coli [Foresta 2010]
- 8-oxo-7,8-dihydroguanine:Cyt-DNA + H2O -> 8-oxo-7,8-dihydroguanine + Cyt-DNA; Homo sapiens [Sidorenko 2009]
- DNA + H2O -> ? (DNA base excision repair enzyme); Escherichia coli, Escherichia coli JM109, Deinococcus radiodurans, Homo sapiens [Tchou 1995, Hatahet 1994, Gilboa 2002, Rabow 1997, D'Ham 1999, Sentuerker 1999, Fedorova 2002, Hazra 2002]
- DNA + H2O -> ? (DNA repair enzyme specific for the removal of purine-derived lesions from DNA damaged by free radicals and other oxidative processes); Escherichia coli [Sidorkina 2001]
- DNA + H2O -> ? (bifunctional base excision repair enzyme: DNA glycosylase/AP lyase); Lactococcus lactis, Escherichia coli, Escherichia coli B834 (DE3) [Serre 2002, Minetti 2003]
- DNA + H2O -> ? (biological substrates are purine oxidation products); Escherichia coli [Hatahet 1994]
- DNA + H2O -> ? (catalyzes the initial steps in the repair of DNA containing oxidized purines); Arabidopsis thaliana [Gao 2001]
- DNA + H2O -> ? (important role in protecting DNA against oxidative free radicals and reactive oxygen-derived species); Lactococcus lactis [Duwat 1995]
- DNA + H2O -> ? (involved in replication-associated repair of oxidized bases); Homo sapiens [Hazra 2002]
- DNA + H2O -> ? (involved in the repair of oxidized purines generated in the genome by endogenous or exogenous oxidative stress); Escherichia coli, Escherichia coli BH20 [Kuznetsov 1998]
- DNA + H2O -> ? (plays an important role in base excision repair of oxidatively damaged DNA); Escherichia coli [Buchko 2000]
- DNA + H2O -> ? (removes oxidized purines from oxidatively damaged DNA); Lactococcus lactis, Escherichia coli, Escherichia coli BH20 [Serre 2002, Gilboa 2002, Rabow 1997, Sidorkina 1998, Fedorova 2002, Sidorkina 2000]
- DNA containing 2,6-diamino-4-hydroxyformamidopyrimidine residues + H2O -> 2,6-diamino-4-hydroxyformamidopyrimidine + DNA (repair of the major DNA lesions 7,8-dihydro-8-oxoguanine and 2,6-diamino-4-hydroxyformamidopyrimidine formed by reactive oxidative species); Escherichia coli [Asagoshi 2000]
- DNA containing 7-hydro-8-oxoguanine + H2O -> 7-hydro-8-oxoguanine + DNA (dublex, primary physiological substrate, DNA repair); Escherichia coli [Fedorova 2002]
- DNA containing 7-hydro-8-oxoguanine + H2O -> 7-hydro-8-oxoguanine + DNA (repairs oxidative DNA damage by efficiently removing formamidopyrimidine lesions and 8-oxoguanine residues from DNA); Escherichia coli [Tchou 1994, Fedorova 2002]
- DNA containing 8-hydroxyguanine residues + H2O -> 8-hydroxyguanine + DNA (dublex, primary physiological substrate is 7,8-dihydro-8-oxoguanine-DNA, DNA repair); Escherichia coli [Tchou 1991, D'Ham 1999, Sidorkina 1998, Sidorkina 2000]
- DNA containing 8-hydroxyguanine residues + H2O -> 8-hydroxyguanine + DNA (natural substrate: 7,8-dihydro-8-oxo-dG, DNA base excision repair); Escherichia coli [Minetti 2003]
- DNA containing 8-hydroxyguanine residues + H2O -> 8-hydroxyguanine + DNA (repair of the major DNA lesions 7,8-dihydro-8-oxoguanine and 2,6-diamino-4-hydroxyformamidopyrimidine formed by reactive oxidative species); Escherichia coli [Asagoshi 2000]
- DNA containing 8-oxo-2'-deoxyguanosine residues + H2O -> DNA + 8-oxo-2'-deoxyguanosine; Homo sapiens [Ondovcik 2013]
- DNA containing 8-oxoguanine residues + H2O -> DNA + 8-oxoguanine; Escherichia coli [Kain 2012]
- DNA containing 8-oxoguanine residues + H2O -> DNA + 8-oxoguanine (best substrate); Lactococcus lactis, Escherichia coli, Geobacillus stearothermophilus, Thermus thermophilus, Thermus thermophilus DSM 579 [Prakash 2012]
- DNA containing ring-opened N7-methylguanine + H2O -> 2,6-diamino-4-hydroxy-5-(N-methyl)formamidopyrimidine + DNA (repairs oxidative DNA damage by efficiently removing formamidopyrimidine lesions and 8-oxoguanine residues from DNA); Escherichia coli [Tchou 1994, Fedorova 2002]

References:
[Boiteux 1987] Boiteux, S.; O'Connor, T.R.; Laval, J. Formamidopyrimidine-DNA glycosylase of Escherichia coli: cloning and sequencing of the fpg structural gene and overproduction of the protein (1987), EMBO J., 6, 3177-3183.
[Tchou 1995] Tchou, J.; Grollman, A.P. The catalytic mechanism of Fpg protein. Evidence for a Schiff base intermediate and amino terminus localization of the catalytic site (1995), J. Biol. Chem., 270, 11671-11677.
[Tchou 1994] Tchou, J.; Bodepudi, V.; Shibutani, S.; Antoshechkin, I.; Miller, J.; Grollman, A.P.; Johnson, F. Substrate specificity of Fpg protein. Recognition and cleavage of oxidatively damaged DNA (1994), J. Biol. Chem., 269, 15318-15324.
[Tchou 1991] Tchou, J.; Kasai, H.; Chung, M.H.; Laval, J.; Grollman, A.P.; Nishimura, S. 8-Oxoguanine (8-hydroxyguanine) DNA glycosylase and its substrate specificity (1991), Proc. Natl. Acad. Sci. USA, 88, 4690-4694.
[O'Connor 1989] O'Connor, T.R.; Laval, J. Physical association of the 2,6-diamino-4-hydroxy-5N-formamidopyrimidine-DNA glycosylase of Escherichia coli and an activity nicking DNA at apurinic/apyrimidinic sites (1989), Proc. Natl. Acad. Sci. USA, 86, 5222-5226.
[Bailly 1989] Bailly, V.; Verly, W.G.; O'Connor, T.; Laval, J. Mechanism of DNA strand nicking at apurinic/apyrimidinic sites by Escherichia coli [formamidopyrimidine]DNA glycosylase (1989), Biochem. J., 262, 581-589.
[Chetsanga 1981] Chetsanga, C.J.; Lozon, M.; Makaroff, C.; Savage, L. Purification and characterization of Escherichia coli formamidopyrimidine-DNA glycosylase that excises damaged 7-methylguanine from deoxyribonucleic acid (1981), Biochemistry, 20, 5201-5207.
[Hatahet 1994] Hatahet, Z.; Kow, Y.W.; Purmal, A.A.; Cunningham, R.P.; Wallace, S.S. New substrates for old enzymes. 5-Hydroxy-2'-deoxycytidine and 5-hydroxy-2'-deoxyuridine are substrates for Escherichia coli endonuclease III and formamidopyrimidine DNA N-glycosylase, while 5-hydroxy-2'-deoxyuridine is a substrate for uracil DNA N-glycosylase (1994), J. Biol. Chem., 269, 18814-18820.
[Serre 2002] Serre, L.; Pereira de Jesus, K.; Boiteux, S.; Zelwer, C.; Castaing, B. Crystal structure of the Lactococcus lactis formamidopyrimidine-DNA glycosylase bound to an abasic site analogue-containing DNA (2002), EMBO J., 21, 2854-2865.
[Gilboa 2002] Gilboa, R.; Zharkov, D.O.; Golan, G.; Fernandes, A.S.; Gerchman, S.E.; Matz, E.; Kycia, J.H.; Grollman, A.P.; Shoham, G. Structure of formamidopyrimidine-DNA glycosylase covalently complexed to DNA (2002), J. Biol. Chem., 277, 19811-19816.
[Buchko 2000] Buchko, G.W.; Hess, N.J.; Bandaru, V.; Wallace, S.S.; Kennedy, M.A. Spectroscopic studies of zinc(II)- and cobalt(II)-associated Escherichia coli formamidopyrimidine-DNA glycosylase: extended X-ray absorption fine structure evidence for a metal-binding domain (2000), Biochemistry, 39, 12441-12449.
[Duwat 1995] Duwat, P.; de Oliveira, R.; Ehrlich, S.D.; Boiteux, S. Repair of oxidative DNA damage in gram-positive bacteria: the Lactococcus lactis Fpg protein (1995), Microbiology, 141, 411-417.
[Kuznetsov 1998] Kuznetsov, S.V.; Sidorkina, O.M.; Jurado, J.; Bazin, M.; Tauc, P.; Brochon, J.C.; Laval, J.; Santus, R. Effect of single mutations on the structural dynamics of a DNA repair enzyme, the Escherichia coli formamidopyrimidine-DNA glycosylase. A fluorescence study using tryptophan residues as reporter groups (1998), Eur. J. Biochem., 253, 413-420.
[Sidorkina 2001] Sidorkina, O.; Dizdaroglu, M.; Laval, J. Effect of single mutations on the specificity of Escherichia coli FPG protein for excision of purine lesions from DNA damaged by free radicals (2001), Free Radic. Biol. Med., 31, 816-823.
[Rabow 1997] Rabow, L.E.; Kow, Y.W. Mechanism of action of base release by Escherichia coli Fpg protein: Role of lysine 155 in catalysis (1997), Biochemistry, 36, 5084-5096.
[Rabow 2001] Rabow, L.; Venkataraman, R.; Kow, Y.W. Mechanism of action of Escherichia coli formamidopyrimidine N-glycosylase: Role of K155 in substrate binding and product release (2001), Prog. Nucleic Acid Res. Mol. Biol., 68, 223-234.
[Gao 2001] Gao, M.J.; Murphy, T.M. Alternative forms of formamidopyrimidine-DNA glycosylase from Arabidopsis thaliana (2001), Photochem. Photobiol., 73, 128-134.
[D'Ham 1999] D'Ham, C.; Romieu, A.; Jaquinod, M.; Gasparutto, D.; Cadet, J. Excision of 5,6-dihydroxy-5,6-dihydrothymine, 5,6-dihydrothymine, and 5-hydroxycytosine from defined sequence oligonucleotides by Escherichia coli endonuclease III and Fpg proteins: Kinetic and mechanistic aspects (1999), Biochemistry, 38, 3335-3344.
[Sentuerker 1999] Sentuerker, S.; Bauche, C.; Laval, J.; Dizdaroglu, M. Substrate specificity of Deinococcus radiodurans Fpg protein (1999), Biochemistry, 38, 9435-9439.
[Sidorkina 1998] Sidorkina, O.M.; Laval, J. Role of lysine-57 in the catalytic activities of Escherichia coli formamidopyrimidine-DNA glycosylase (Fpg protein) (1998), Nucleic Acids Res., 26, 5351-5357.
[Minetti 2003] Minetti, C.A.S.A.; Remeta, D.P.; Zharkov, D.O.; Plum, G.E.; Johnson, F.; Grollman, A.P.; Breslauer, K.J. Energetics of lesion recognition by a DNA repair protein: Thermodynamic characterization of formamidopyrimidine-glycosylase (Fpg) interactions with damaged DNA duplexes (2003), J. Mol. Biol., 328, 1047-1060.
[Fedorova 2002] Fedorova, O.S.; Nevinsky, G.A.; Koval, V.V.; Ishchenko, A.A.; Vasilenko, N.L.; Douglas, K.T. Stopped-flow kinetic studies of the interaction between Escherichia coli Fpg protein and DNA substrates (2002), Biochemistry, 41, 1520-1528.
[Asagoshi 2000] Asagoshi, K.; Yamada, T.; Terato, H.; Ohyama, Y.; Monden, Y.; Arai, T.; Nishimura, S.; Aburatani, H.; Lindahl, T.; Ide, H. Distinct repair activities of human 7,8-dihydro-8-oxoguanine DNA glycosylase and formamidopyrimidine DNA glycosylase for formamidopyrimidine and 7,8-dihydro-8-oxoguanine (2000), J. Biol. Chem., 275, 4956-4964.
[Sidorkina 2000] Sidorkina, O.M.; Laval, J. Role of the N-terminal proline residue in the catalytic activities of the Escherichia coli Fpg protein (2000), J. Biol. Chem., 275, 9924-9929.
[Hazra 2002] Hazra, T.K.; Izumi, T.; Boldogh, I.; Imhoff, B.; Kow, Y.W.; Jaruga, P.; Dizdaroglu, M.; Mitra, S. Identification and characterization of a human DNA glycosylase for repair of modified bases in oxidatively damaged DNA (2002), Proc. Natl. Acad. Sci. USA, 99, 3523-3528.
[Murphy 2005] Murphy, T.M.; George, A. A comparison of two DNA base excision repair glycosylases from Arabidopsis thaliana (2005), Biochem. Biophys. Res. Commun., 329, 869-872.
[Perlow-Poehnelt 2004] Perlow-Poehnelt, R.A.; Zharkov, D.O.; Grollman, A.P.; Broyde, S. Substrate discrimination by formamidopyrimidine-DNA glycosylase: distinguishing interactions within the active site (2004), Biochemistry, 43, 16092-16105.
[Wozniak 2004] Wozniak, K.; Blasiak, J. Nickel impairs the repair of UV- and MNNG-damaged DNA (2004), Cell. Mol. Biol. Lett., 9, 83-94.
[Buchko 2005] Buchko, G.W.; McAteer, K.; Wallace, S.S.; Kennedy, M.A. Solution-state NMR investigation of DNA binding interactions in Escherichia coli formamidopyrimidine-DNA glycosylase (Fpg): a dynamic description of the DNA/protein interface (2005), DNA Repair, 4, 327-339.
[Zaika 2004] Zaika, E.I.; Perlow, R.A.; Matz, E.; Broyde, S.; Gilboa, R.; Grollman, A.P.; Zharkov, D.O. Substrate discrimination by formamidopyrimidine-DNA glycosylase: a mutational analysis (2004), J. Biol. Chem., 279, 4849-4861.
[Koval 2004] Koval, V.V.; Kuznetsov, N.A.; Zharkov, D.O.; Ishchenko, A.A.; Douglas, K.T.; Nevinsky, G.A.; Fedorova, O.S. Pre-steady-state kinetics shows differences in processing of various DNA lesions by Escherichia coli formamidopyrimidine-DNA glycosylase (2004), Nucleic Acids Res., 32, 926-935.
[Reddy 2004] Reddy, P.; Jaruga, P.; O'Connor, T.; Rodriguez, H.; Dizdaroglu, M. Overexpression and rapid purification of Escherichia coli formamidopyrimidine-DNA glycosylase (2004), Protein Expr. Purif., 34, 126-133.
[Amara 2004] Amara, P.; Serre, L.; Castaing, B.; Thomas, A. Insights into the DNA repair process by the formamidopyrimidine-DNA glycosylase investigated by molecular dynamics (2004), Protein Sci., 13, 2009-2021.
[Song 2006] Song, K.; Hornak, V.; de Los Santos, C.; Grollman, A.P.; Simmerling, C. Computational analysis of the mode of binding of 8-oxoguanine to formamidopyrimidine-DNA glycosylase (2006), Biochemistry, 45, 10886-10894.
[Harbut 2006] Harbut, M.B.; Meador, M.; Dodson, M.L.; Lloyd, R.S. Modulation of the turnover of formamidopyrimidine DNA glycosylase (2006), Biochemistry, 45, 7341-7346.
[Kuznetsov 2007] Kuznetsov, N.A.; Koval, V.V.; Zharkov, D.O.; Vorobjev, Y.N.; Nevinsky, G.A.; Douglas, K.T.; Fedorova, O.S. Pre-steady-state kinetic study of substrate specificity of Escherichia coli formamidopyrimidine--DNA glycosylase (2007), Biochemistry, 46, 424-435.
[Krishnamurthy 2007] Krishnamurthy, N.; Muller, J.G.; Burrows, C.J.; David, S.S. Unusual structural features of hydantoin lesions translate into efficient recognition by Escherichia coli Fpg (2007), Biochemistry, 46, 9355-9365.
[Jain 2007] Jain, R.; Kumar, P.; Varshney, U. A distinct role of formamidopyrimidine DNA glycosylase (MutM) in down-regulation of accumulation of G, C mutations and protection against oxidative stress in mycobacteria (2007), DNA Repair, 6, 1774-1785.
[Paul 2006] Paul, S.; Gros, L.; Laval, J.; Sutherland, B.M. Expression of the E. coli fpg protein in CHO cells lowers endogenous oxypurine clustered damage levels and decreases accumulation of endogenous Hprt mutations (2006), Environ. Mol. Mutagen., 47, 311-319.
[Ropolo 2007] Ropolo, M.; Degan, P.; Foresta, M.; DErrico, M.; Lasiglie, D.; Dogliotti, E.; Casartelli, G.; Zupo, S.; Poggi, A.; Frosina, G. Complementation of the oxidatively damaged DNA repair defect in Cockayne syndrome A and B cells by Escherichia coli formamidopyrimidine DNA glycosylase (2007), Free Radic. Biol. Med., 42, 1807-1817.
[Ropolo 2006] Ropolo, M.; Geroldi, A.; Degan, P.; Andreotti, V.; Zupo, S.; Poggi, A.; Reed, A.; Kelley, M.R.; Frosina, G. Accelerated repair and reduced mutagenicity of oxidative DNA damage in human bladder cells expressing the E. coli FPG protein (2006), Int. J. Cancer, 118, 1628-1634.
[Song 2007] Song, K.; Kelso, C.; de los Santos, C.; Grollman, A.P.; Simmerling, C. Molecular simulations reveal a common binding mode for glycosylase binding of oxidatively damaged DNA lesions (2007), J. Am. Chem. Soc., 129, 14536-14537.
[Hamm 2007] Hamm, M.L.; Gill, T.J.; Nicolson, S.C.; Summers, M.R. Substrate specificity of Fpg (MutM) and hOGG1, two repair glycosylases (2007), J. Am. Chem. Soc., 129, 7724-7725.
[Rogacheva 2006] Rogacheva, M.; Ishchenko, A.; Saparbaev, M.; Kuznetsova, S.; Ogryzko, V. High resolution characterization of formamidopyrimidine-DNA glycosylase interaction with its substrate by chemical cross-linking and mass spectrometry using substrate analogs (2006), J. Biol. Chem., 281, 32353-32365.
[Smith 2006] Smith, C.C.; ODonovan, M.R.; Martin, E.A. hOGG1 recognizes oxidative damage using the comet assay with greater specificity than FPG or ENDOIII (2006), Mutagenesis, 21, 185-190.
[Dusinska 2006] Dusinska, M.; Dzupinkova, Z.; Wsolova, L.; Harrington, V.; Collins, A.R. Possible involvement of XPA in repair of oxidative DNA damage deduced from analysis of damage, repair and genotype in a human population study (2006), Mutagenesis, 21, 205-211.
[Shu 2006] Shu, J.; Schellhorn, H.E.; Murphy, T.M. Stationary phase-induction of G->T mutations in Escherichia coli (2006), Mutat. Res., 596, 106-112.
[Poplawski 2006] Poplawski, T.; Arabski, M.; Kozirowska, D.; Blasinska-Morawiec, M.; Morawiec, Z.; Morawiec-Bajda, A.; Klupinska, G.; Jeziorski, A.; Chojnacki, J.; Blasiak, J. DNA damage and repair in gastric cancer - A correlation with the hOGG1 and RAD51 genes polymorphisms (2006), Mutat. Res., 601, 83-91.
[Lacoste 2007] Lacoste, S.; Castonguay, A.; Drouin, R. Repair kinetics of specific types of nitroso-induced DNA damage using the comet assay in human cells (2007), Mutat. Res., 624, 18-30.
[Sliwinski 2007] Sliwinski, T.; Rozej, W.; Morawiec-Bajda, A.; Morawiec, Z.; Reiter, R.; Blasiak, J. Protective action of melatonin against oxidative DNA damage-Chemical inactivation versus base-excision repair (2007), Mutat. Res., 634, 220-227.
[Morawiec 2008] Morawiec, Z.; Janik, K.; Kowalski, M.; Stetkiewicz, T.; Szaflik, J.; Morawiec-Bajda, A.; Sobczuk, A.; Blasiak, J. DNA damage and repair in children with Downs syndrome (2008), Mutat. Res., 637, 118-123.
[Minetti 2008] Minetti, C.A.; Remeta, D.P.; Breslauer, K.J. A continuous hyperchromicity assay to characterize the kinetics and thermodynamics of DNA lesion recognition and base excision (2008), Proc. Natl. Acad. Sci. USA, 105, 70-75.
[Martinez-Alfaro 2006] Martinez-Alfaro, M.; Palma-Tirado, L.; Sandoval-Zapata, F.; Carabez-Trejo, A. Correlation between formamidopyrimidine DNA glycosylase (Fpg)-sensitive sites determined by a comet assay, increased MDA, and decreased glutathione during long exposure to thinner inhalation (2006), Toxicol. Lett., 163, 198-205.
[Fracasso 2006] Fracasso, M.E.; Doria, D.; Franceschetti, P.; Perbellini, L.; Romeo, L. DNA damage and repair capacity by comet assay in lymphocytes of white-collar active smokers and passive smokers (non- and ex-smokers) at workplace (2006), Toxicol. Lett., 167, 131-141.
[Murphy 2010] Murphy, T.M.; Guo, Y.Y. Antimutagenic specificities of two plant glycosylases, oxoguanine glycosylase and formamidopyrimidine glycosylase, assayed in vivo (2010), Biochem. Biophys. Res. Commun., 392, 335-339.
[Grin 2009] Grin, I.R.; Konorovsky, P.G.; Nevinsky, G.A.; Zharkov, D.O. Heavy metal ions affect the activity of DNA glycosylases of the fpg family (2009), Biochemistry (Moscow), 74, 1253-1259.
[Kuznetsov 2009] Kuznetsov, N.A.; Zharkov, D.O.; Koval, V.V.; Buckle, M.; Fedorova, O.S. Reversible chemical step and rate-limiting enzyme regeneration in the reaction catalyzed by formamidopyrimidine-DNA glycosylase (2009), Biochemistry, 48, 11335-11343.
[Kathe 2009] Kathe, S.D.; Barrantes-Reynolds, R.; Jaruga, P.; Newton, M.R.; Burrows, C.J.; Bandaru, V.; Dizdaroglu, M.; Bond, J.P.; Wallace, S.S. Plant and fungal Fpg homologs are formamidopyrimidine DNA glycosylases but not 8-oxoguanine DNA glycosylases (2009), DNA Repair, 8, 643-653.
[Chan 2009] Chan, M.K.; Ocampo-Hafalla, M.T.; Vartanian, V.; Jaruga, P.; Kirkali, G.; Koenig, K.L.; Brown, S.; Lloyd, R.S.; Dizdaroglu, M.; Teebor, G.W. Targeted deletion of the genes encoding NTH1 and NEIL1 DNA N-glycosylases reveals the existence of novel carcinogenic oxidative damage to DNA (2009), DNA Repair, 8, 786-794.
[Sidorenko 2009] Sidorenko, V.S.; Grollman, A.P.; Jaruga, P.; Dizdaroglu, M.; Zharkov, D.O. Substrate specificity and excision kinetics of natural polymorphic variants and phosphomimetic mutants of human 8-oxoguanine-DNA glycosylase (2009), FEBS J., 276, 5149-5162.
[Olsen 2009] Olsen, I.; Balasingham, S.V.; Davidsen, T.; Debebe, E.; Rodland, E.A.; van Soolingen, D.; Kremer, K.; Alseth, I.; Tonjum, T. Characterization of the major formamidopyrimidine-DNA glycosylase homolog in Mycobacterium tuberculosis and its linkage to variable tandem repeats (2009), FEMS Immunol. Med. Microbiol., 56, 151-161.
[Foresta 2010] Foresta, M.; Ropolo, M.; Degan, P.; Pettinati, I.; Kow, Y.W.; Damonte, G.; Poggi, A.; Frosina, G. Defective repair of 5-hydroxy-2-deoxycytidine in Cockayne syndrome cells and its complementation by Escherichia coli formamidopyrimidine DNA glycosylase and endonuclease III (2010), Free Radic. Biol. Med., 48, 681-690.
[Muftuoglu 2009] Muftuoglu, M.; de Souza-Pinto, N.C.; Dogan, A.; Aamann, M.; Stevnsner, T.; Rybanska, I.; Kirkali, G.; Dizdaroglu, M.; Bohr, V.A. Cockayne syndrome group B protein stimulates repair of formamidopyrimidines by NEIL1 DNA glycosylase (2009), J. Biol. Chem., 284, 9270-9279.
[Koval 2010] Koval, V.V.; Kuznetsov, N.A.; Ishchenko, A.A.; Saparbaev, M.K.; Fedorova, O.S. Real-time studies of conformational dynamics of the repair enzyme E. coli formamidopyrimidine-DNA glycosylase and its DNA complexes during catalytic cycle (2010), Mutat. Res., 685, 3-10.
[Liu 2010] Liu, M.; Bandaru, V.; Bond, J.P.; Jaruga, P.; Zhao, X.; Christov, P.P.; Burrows, C.J.; Rizzo, C.J.; Dizdaroglu, M.; Wallace, S.S. The mouse ortholog of NEIL3 is a functional DNA glycosylase in vitro and in vivo (2010), Proc. Natl. Acad. Sci. USA, 107, 4925-4930.
[Jaruga 2010] Jaruga, P.; Xiao, Y.; Vartanian, V.; Lloyd, R.S.; Dizdaroglu, M. Evidence for the involvement of DNA repair enzyme NEIL1 in nucleotide excision repair of (5'R)- and (5'S)-8,5'-cyclo-2'-deoxyadenosines (2010), Biochemistry, 49, 1053-1055.
[Schalow 2011] Schalow, B.J.; Courcelle, C.T.; Courcelle, J. Escherichia coli Fpg glycosylase is nonrendundant and required for the rapid global repair of oxidized purine and pyrimidine damage in vivo (2011), J. Mol. Biol., 410, 183-193.
[Le Bihan 2011] Le Bihan, Y.V.; Angeles Izquierdo, M.; Coste, F.; Aller, P.; Culard, F.; Gehrke, T.H.; Essalhi, K.; Carell, T.; Castaing, B. 5-Hydroxy-5-methylhydantoin DNA lesion, a molecular trap for DNA glycosylases (2011), Nucleic Acids Res., 39, 6277-6290.
[Dunn 2011] Dunn, A.R.; Kad, N.M.; Nelson, S.R.; Warshaw, D.M.; Wallace, S.S. Single Qdot-labeled glycosylase molecules use a wedge amino acid to probe for lesions while scanning along DNA (2011), Nucleic Acids Res., 39, 7487-7498.
[Reddy 2011] Reddy, P.T.; Jaruga, P.; Nelson, B.C.; Lowenthal, M.; Dizdaroglu, M. Stable isotope-labeling of DNA repair proteins, and their purification and characterization (2011), Protein Expr. Purif., 78, 94-101.
[Rana 2013] Rana, J.; Huang, H. Actions of the Klenow fragment of DNA polymerase I and some DNA glycosylases on chemically stable analogues of N7-methyl-2-deoxyguanosine (2013), Bioorg. Med. Chem., 21, 6886-6892.
[Duclos 2012] Duclos, S.; Aller, P.; Jaruga, P.; Dizdaroglu, M.; Wallace, S.S.; Doublie, S. Structural and biochemical studies of a plant formamidopyrimidine-DNA glycosylase reveal why eukaryotic Fpg glycosylases do not excise 8-oxoguanine (2012), DNA Repair, 11, 714-725.
[Kain 2012] Kain, J.; Karlsson, H.L.; Moeller, L. DNA damage induced by micro- and nanoparticles - interaction with FPG influences the detection of DNA oxidation in the comet assay (2012), Mutagenesis, 27, 491-500.
[Kuznetsov 2012] Kuznetsov, N.A.; Vorobjev, Y.N.; Krasnoperov, L.N.; Fedorova, O.S. Thermodynamics of the multi-stage DNA lesion recognition and repair by formamidopyrimidine-DNA glycosylase using pyrrolocytosine fluorescence--stopped-flow pre-steady-state kinetics (2012), Nucleic Acids Res., 40, 7384-7392.
[Foresta 2014] Foresta, M.; Izzotti, A.; La Maestra, S.; Micale, R.; Poggi, A.; Vecchio, D.; Frosina, G. Accelerated repair and reduced mutagenicity of DNA damage induced by cigarette smoke in human bronchial cells transfected with E.coli formamidopyrimidine DNA glycosylase (2014), PLoS ONE, 9, e87984.
[Prakash 2012] Prakash, A.; Doublie, S.; Wallace, S.S. The Fpg/Nei family of DNA glycosylases: substrates, structures, and search for damage (2012), Prog. Mol. Biol. Transl. Sci., 110, 71-91.
[Ondovcik 2013] Ondovcik, S.L.; Preston, T.J.; McCallum, G.P.; Wells, P.G. Expression of human oxoguanine glycosylase 1 or formamidopyrimidine glycosylase in human embryonic kidney 293 cells exacerbates methylmercury toxicity in vitro (2013), Toxicol. Appl. Pharmacol., 271, 41-48.
[Le Meur 2015] Le Meur, R.; Culard, F.; Nadan, V.; Goffinont, S.; Coste, F.; Guerin, M.; Loth, K.; Landon, C.; Castaing, B. The nucleoid-associated protein HU enhances 8-oxoguanine base excision by the formamidopyrimidine-DNA glycosylase (2015), Biochem. J., 471, 13-23 .
[Sowlati-Hashjin 2018] Sowlati-Hashjin, S.; Wetmore, S.D. Structural insight into the discrimination between 8-oxoguanine glycosidic conformers by DNA repair rnzymes A molecular dynamics study of human oxoguanine glycosylase 1 and formamidopyrimidine-DNA glycosylase (2018), Biochemistry, 57, 1144-1154 .
[Popov 2017] Popov, A.V.; Endutkin, A.V.; Vorobjev, Y.N.; Zharkov, D.O. Molecular dynamics simulation of the opposite-base preference and interactions in the active site of formamidopyrimidine-DNA glycosylase (2017), BMC Struct. Biol., 17, 005 .
[Kiruba 2016] Kiruba, G.S.; Xu, J.; Zelikson, V.; Lee, J.K. Gas-phase studies of formamidopyrimidine glycosylase (Fpg) substrates (2016), Chemistry, 22, 3881-3890 .
[Endutkin 2018] Endutkin, A.V.; Koptelov, S.S.; Popov, A.V.; Torgasheva, N.A.; Lomzov, A.A.; Tsygankova, A.R.; Skiba, T.V.; Afonnikov, D.A.; Zharkov, D.O. Residue coevolution reveals functionally important intramolecular interactions in formamidopyrimidine-DNA glycosylase (2018), DNA Repair, 69, 24-33 .
[Minko 2019] Minko, I.G.; Christov, P.P.; Li, L.; Stone, M.P.; McCullough, A.K.; Lloyd, R.S. Processing of N5-substituted formamidopyrimidine DNA adducts by DNA glycosylases NEIL1 and NEIL3 (2019), DNA Repair, 73, 49-54 .
[Arantes 2016] Arantes, L.S.; Nova, L.G.; Resende, B.C.; Bitar, M.; Coelho, I.E.; Miyoshi, A.; Azevedo, V.A.; Lara Dos Santos, L.; Machado, C.R.; de Oliveira Lopes, D. The Corynebacterium pseudotuberculosis genome contains two formamidopyrimidine-DNA glycosylase enzymes, only one of which recognizes and excises 8-oxoguanine lesion (2016), Gene, 575, 233-243 .
[Li 2016] Li, H.; Endutkin, A.V.; Bergonzo, C.; Campbell, A.J.; de los Santos, C.; Grollman, A.; Zharkov, D.O.; Simmerling, C. A dynamic checkpoint in oxidative lesion discrimination by formamidopyrimidine-DNA glycosylase (2016), Nucleic Acids Res., 44, 683-694 .